lactacystin
Bos taurus, Comparative Toxicogenomics Database, MeSH C067713

Interactions in context:
- lactacystin inhibits the reaction [[4-hydroxy-2-nonenal results in decreased activity of GCH1 protein] which results in decreased chemical synthesis of sapropterin] (PMID 17872449)
- lactacystin inhibits the reaction [4-hydroxy-2-nonenal results in increased degradation of GCH1 protein] (PMID 17872449)
